Curated chemical-gene interactions, Comparative Toxicogenomics Database
Organism: Canis lupus familiaris

Interactions in context:
- ALPI protein results in increased chemical synthesis of the compound (PMID 1495895)

Compound: nitrophenylphosphate (MeSH C008644)
